Text mining of the figure suggests these Homo sapiens genes: GRIN2C, GRIN1, GRIN2A, GRIN2B, GRIN2D, HCAR1, SLC12A2, GRIN3A, GRIN3B, SLC2A1

Caption: Energy metabolism and lactate shuttling between astrocytes and neurons. Astrocytic cAMP increases glucose uptake and glycogenolysis, triggering glycolysis and energy production. ATP produced from glycolysis is essential for K+ uptake by Na-K-Cl cotransporter 1 (NKCC1) and Na+/K+ ATPase. In the meantime, pyruvate in astrocytes is converted into lactate and shuttled to neurons via monocarboxylate transporters (MCTs). Lactate is converted into pyruvate for energy production in neurons and deactivates the KATP channel, resulting in an increase in neuronal excitability. The co-product NADH (reduced form of nicotinamide adenine dinucleotide) has been shown to be important for N-Methyl-D-aspartic acid receptor (NMDAR) activation, which is important for synaptic plasticity. In addition, extracellular lactate can activate G-protein-coupled receptor 81 (GPR81) and unknown targets to either up- or down-regulate cAMP levels in neurons and astrocytes. Grey arrows and texts indicate that the processes shown are less active. Arrows indicate transference or conversion of molecules, or activating pathways. T-bars indicate inhibiting pathways.
Paper: The Astrocytic cAMP Pathway in Health and Disease. Zhiwen Zhou, et al. Int J Mol Sci. 2019 Feb;20(3):779. PMC6386894, F1
Pathway figure: Energy metabolism and lactate shuttling between astrocytes and neurons
